Relations of Homo sapiens MAP3K11 in INOH, through Pathway Commons
Pathway Commons derived these pairs by rule from the database's reactions. Any PMIDs belong to those reactions, and may not test the pair. Where INOH names a whole class, such as kinases, every member is listed, tested or not.

MAP3K11 changes the state of AKT1 [PMID 13678960, 15996891, 16303314]; AKT2 [PMID 13678960, 15996891, 16303314]; AKT3 [PMID 13678960, 15996891, 16303314].
MAP3K11 controls phosphorylation of AKT1 [PMID 15996891, 16303314]; AKT2 [PMID 15996891, 16303314]; AKT3 [PMID 15996891, 16303314].